OptFlux repository model iYali4: Pantothenate and CoA biosynthesis
Organism: Yarrowia lipolytica CLIB122
12 reactions and 10 genes.

1. 3-methyl-2-oxobutanoate hydroxymethyltransferase (63), EC 2.1.2.11
   H2O_H2O + 3-methyl-2-oxobutanoate_C5H8O3 + 5,10-methylenetetrahydrofolate_C20H23N7O6 => 2-dehydropantoate_C6H10O4 + THF_C19H23N7O6  (mitochondrion)
   Genes: YALI0B18898g

2. dephospho-CoA kinase (334), EC 2.7.1.24
   ATP_C10H16N5O13P3 + 3'-dephospho-CoA_C21H33N7O13P2S => H+_p+1 + coenzyme A_C21H36N7O16P3S + ADP_C10H15N5O10P2  (mitochondrion)
   Genes: YALI0F09625g

3. acetohydroxy acid isomeroreductase (96), EC 1.1.1.86
   H+_p+1 + 2-acetyllactic acid_C5H7O4 + NADPH_C21H30N7O17P3 => (R)-2,3-dihydroxy-3-methylbutanoate_C5H10O4 + NADP(+)_C21H28N7O17P3  (mitochondrion)
   Genes: YALI0D03135g

4. ATP:pantothenate 4'-phosphotransferase (iYL0472), EC 2.7.1.33
   ATP_C10H16N5O13P3 + pantetheine => H+_p+1 + ADP_C10H15N5O10P2 + pantetheine 4'-phosphate_C11H23N2O7PS  (cytoplasm)
   Genes: YALI0D25476g

5. 2-dehydropantoate 2-reductase (19), EC 1.1.1.169
   H+_p+1 + NADPH_C21H30N7O17P3 + 2-dehydropantoate_C6H10O4 => NADP(+)_C21H28N7O17P3 + (R)-pantoate_C6H12O4  (cytoplasm)
   Genes: YALI0F20900g

6. pantothenate synthase (843), EC 6.3.2.1
   (R)-pantoate_C6H12O4 + ATP_C10H16N5O13P3 + beta-alanine_C3H7NO2 => H+_p+1 + AMP_C10H14N5O7P + diphosphate_H4O7P2 + (R)-pantothenate_C9H17NO5  (cytoplasm)
   Genes: YALI0B06006g

7. pantetheine-phosphate adenylyltransferase (841), EC 2.7.7.3
   H+_p+1 + ATP_C10H16N5O13P3 + pantetheine 4'-phosphate_C11H23N2O7PS => diphosphate_H4O7P2 + 3'-dephospho-CoA_C21H33N7O13P2S  (cytoplasm)
   Genes: YALI0D19426g

8. dephospho-CoA kinase (1736), EC 2.7.1.24
   ATP_C10H16N5O13P3 + 3'-dephospho-CoA_C21H33N7O13P2S => H+_p+1 + coenzyme A_C21H36N7O16P3S + ADP_C10H15N5O10P2  (cytoplasm)
   Genes: YALI0F09625g

9. phosphopantothenoylcysteine decarboxylase (906), EC 4.1.1.36
   H+_p+1 + N-[(R)-4-phosphonopantothenoyl]-L-cysteine_C12H20N2O9PS => carbon dioxide_CO2 + pantetheine 4'-phosphate_C11H23N2O7PS  (cytoplasm)
   Genes: YALI0E06413g and YALI0C06281g

10. pantothenate kinase (842), EC 2.7.1.33
   ATP_C10H16N5O13P3 + (R)-pantothenate_C9H17NO5 => H+_p+1 + ADP_C10H15N5O10P2 + (R)-4'-phosphopantothenic acid_C9H18NO8P  (cytoplasm)
   Genes: YALI0D25476g

11. phosphopantothenate-cysteine ligase (905), EC 6.3.2.5
   CTP_C9H16N3O14P3 + L-cysteine_C3H7NO2S + (R)-4'-phosphopantothenic acid_C9H18NO8P => H+_p+1 + CMP_C9H14N3O8P + diphosphate_H4O7P2 + N-[(R)-4-phosphonopantothenoyl]-L-cysteine_C12H20N2O9PS  (cytoplasm)
   Genes: YALI0C06996g

12. ATP:pantothenate 4'-phosphotransferase (iYL0477), EC 2.7.1.33
   ATP_C10H16N5O13P3 + N-pantothenoylcysteine => H+_p+1 + ADP_C10H15N5O10P2 + N-[(R)-4-phosphonopantothenoyl]-L-cysteine_C12H20N2O9PS  (cytoplasm)
   Genes: YALI0D25476g